Reaction: CO2 + (E)-9-(methylsulfanyl)nonanal oxime + 2 an oxidized flavin + 3 H2O = 2 a reduced flavin + L-hexahomomethionine + 2 O2
Not balanced or not checked.
Compounds:
- CO2 (MNXM13; chebi:16526), CO2, charge 0, SMILES O=C=O
- (E)-9-(methylsulfanyl)nonanal oxime (MNXM3523; chebi:134685), C10H21NOS, charge 0, SMILES CSCCCCCCCC/C=N/O
- an oxidized flavin (MNXM729100; chebi:60531), C12H8N4O2*, charge -1, SMILES [*]N1C2=CC(C)=C(C)C=C2N=C2C(=O)[N-]C(=O)N=C21
- H2O (WATER; mnx:WATER), H2O, charge 0, SMILES [H]O[H]
- a reduced flavin (MNXM728238; chebi:62787), C12H11N4O2*, charge 0, SMILES [*]N1C2=CC(C)=C(C)C=C2NC2=C1NC(=O)NC2=O
- L-hexahomomethionine (MNXM730716; chebi:134636), C11H23NO2S, charge 0, SMILES CSCCCCCCCC[C@H]([NH3+])C(=O)[O-]
- O2 (MNXM735438; chebi:15379), O2, charge 0, SMILES O=O

The same reaction in each source database:
- MetaCyc: L-hexahomomethionine + 2 dioxygen + 2 a reduced [NADPH-hemoprotein reductase] => (E)-9-(methylsulfanyl)nonanal oxime + CO2 + 3 H2O + 2 an oxidized [NADPH-hemoprotein reductase]

Names: homomethionine N-monooxygenase
EC numbers: 1.14.14.42 (homomethionine N-monooxygenase)
Source identifiers: MetaCyc RXNQT-4313
MetaNetX MNXR123824
